A KEGG module

[Reaction steps]
(1) alpha-D-Glucose => alpha-D-Glucose 6-phosphate. ATP + alpha-D-Glucose <=> ADP + alpha-D-Glucose 6-phosphate (R01786, EC 2.7.1.1, 2.7.1.2); catalysed by hexokinase (HK, K00844), glucokinase (glk, K00845), glucokinase (GCK, K12407), glucokinase (glk, K25026). Genes: human HK1, HK2, HK3, HKDC1, GCK; budding yeast GLK1, EMI2, HXK1, HXK2, NGK1; Arabidopsis HXK3, HKL1, HXK2, ATHXK4, HXK1, HKL3; E. coli glk. Alternatively: Polyphosphate + alpha-D-Glucose <=> Polyphosphate + alpha-D-Glucose 6-phosphate (R02189, EC 2.7.1.63); catalysed by polyphosphate glucokinase (ppgK, K00886).
(2) alpha-D-Glucose 6-phosphate => D-Glucose 1-phosphate. D-Glucose 1-phosphate <=> alpha-D-Glucose 6-phosphate (R00959, EC 5.4.2.2, 5.4.2.5); catalysed by phosphoglucomutase (pgm, K01835), phosphomannomutase / phosphoglucomutase (pmm-pgm, K15778), phosphoglucomutase / phosphopentomutase (PGM2, K15779). Genes: human PGM1, PGM2; budding yeast PGM1, PGM2, PRM15; Arabidopsis PGM3, PGM2, PGM; E. coli pgm.
(3) D-Glucose 1-phosphate => UDP-glucose. UTP + D-Glucose 1-phosphate <=> Diphosphate + UDP-glucose (R00289, EC 2.7.7.64, 2.7.7.9); catalysed by UTP--glucose-1-phosphate uridylyltransferase (UGP2, galU, K00963), UDP-sugar pyrophosphorylase (USP, K12447), UTP---glucose-1-phosphate uridylyltransferase (cugP, K28660). Genes: human UGP2; budding yeast YHL012W, UGP1; Arabidopsis UGP1, UGP2, USP; E. coli galU, galF.

[Required orthologs, block by block]
(1) hexokinase (HK, K00844) or glucokinase (glk, K00845) or glucokinase (glk, K25026) or glucokinase (GCK, K12407) or polyphosphate glucokinase (ppgK, K00886)
(2) phosphoglucomutase (pgm, K01835) or phosphoglucomutase / phosphopentomutase (PGM2, K15779) or phosphomannomutase / phosphoglucomutase (pmm-pgm, K15778)
(3) UTP--glucose-1-phosphate uridylyltransferase (UGP2, galU, K00963) or UTP---glucose-1-phosphate uridylyltransferase (cugP, K28660) or UDP-sugar pyrophosphorylase (USP, K12447)

[Logical definition]
(K00844,K00845,K25026,K12407,K00886) (K01835,K15779,K15778) (K00963,K28660,K12447)

[Organisms with the complete set]
- 7108 genomes: Bacteria 5789, Animals 821, Fungi 195, Plants 180, Protists 57, Other 50, Archaea 16
- Including Homo sapiens (human), Mus musculus (house mouse), Drosophila melanogaster (fruit fly), Caenorhabditis elegans (nematode), Saccharomyces cerevisiae (budding yeast), Arabidopsis thaliana (thale cress), Escherichia coli K-12 MG1655, Bacillus subtilis subsp. subtilis 168

Name of this module: UDP-Glc biosynthesis, Glc => UDP-Glc
KEGG module M00549
Class: Pathway modules > Glycan metabolism > Nucleotide sugar biosynthesis

[Pathways]
- Amino sugar and nucleotide sugar metabolism (map00520)
- Metabolic pathways (map01100)
- Biosynthesis of nucleotide sugars (map01250)
